PGG2 (cpd03545) in ModelSEED biochemistry

formula C20H31O6, charge -1, mass 367.0; SMILES CCCCC[C@@H](/C=C/[C@@H]1[C@@H](C/C=C\CCCC(=O)[O-])[C@@H]2C[C@H]1OO2)OO; InChIKey SGUKUZOVHSFKPH-YNNPMVKQSA-M

Synonyms: (5Z)-7-{(1R,4S,5R,6R)-6-[(1E,3S)-3-hydroperoxyoct-1-en-1-yl]-2,3-dioxabicyclo[2.2.1]hept-5-yl}hept-5-enoate; (5Z,9S,11R,13E,15S)-15-hydroperoxy-9,11-epidioxyprosta-5,13-dien-1-oate; Prostaglandin G2; prostaglandin G2

KEGG C05956; MetaCyc CPD-17980; ChEBI 82629

Formed in:
- O2 + 2 Prostaglandin H2 <=> 2 PGG2 (rxn00053, EC 1.14.99.1)
- 2 O2 + Arachidonate => PGG2 (rxn01163, EC 1.14.99.1)
- H2O + Prostaglandin H2 + A <=> PGG2 + AH2 (rxn14018, EC 1.14.99.1)
- H2O + Prostaglandin H2 + Acceptor <=> PGG2 + Donor-H2 (rxn48559)
Consumed in:
- 2 H+ + PGG2 + Donor-H2 <=> H2O + Prostaglandin H2 + Sulfur-Acceptors (rxn51567)
- PGG2 => (15S)-15-hydroperoxy-prostaglandin E2 (rxn55668)